The Autism-related TMEM187 (TMEM187) Family (TC 9.B.360)

Transporter Classification Database family. Class 9: Incompletely Characterized Transport Systems; subclass 9.B: Putative transport proteins. 8 transport systems.

9.B.360.1.1  TMEM187 of 261 aas and 7 TMSs. The Q236H variant is near the C-terminus. Like SYTL4 (TC# 9.A.57.1.8), the TMEM187 gene is expressed in the brain and interacts with four known Autism spectrum disorder ASD genes, namely, HCFC1; TMLHE; MECP2; and GPHN. TMM187 is in linkage with MECP2, which is a well-known determinant of brain structure and size and is an autism gene. Other members of the TMEM gene family, TMEM132E and TMEM132D genes are associated with bipolar and panic disorders, respectively, while TMEM231 is a known syndromic autism gene (Rafi et al. 2019).
Example: TMEM187 of Homo sapiens
Protein: TMEM187 (Q14656) - Transmembrane protein 187 - Homo sapiens (Human) - 7 TMS - Membrane / Multi-pass membrane protein

9.B.360.1.2  Uncharacterized protein of 260 aas and 8 TMSs.
Example: UP of Ciona intestinalis
Protein: XP_002128085.1 - uncharacterized protein LOC100181757 - Ciona intestinalis - 8 TMS

9.B.360.1.3  Uncharacterized protein of 214 aas and 4 - 6 TMSs.
Example: UP of Pocillopora damicornis
Protein: RMX37029.1 - hypothetical protein pdam_00005066 - Pocillopora damicornis - 3 TMS

9.B.360.1.4  Uncharacterized protein of 121 aas and 2 TMSs. This might be a C-terminally truncated protein.
Example: UP of Apostichopus japonicus
Protein: PIK56144.1 - putative transmembrane protein - Apostichopus japonicus - 2 TMS

9.B.360.1.5  Uncharacterized protein of 280 aas with 4 N-terminal TMSs.
Example: UP of Priapulus caudatus
Protein: XP_014667433.1 - PREDICTED: uncharacterized protein LOC106809008 - Priapulus caudatus - 3 TMS

9.B.360.1.6  Uncharacterized protein of 310 aas and 7 (or 8) TMSs
Example: UP of Capsaspora owczarzaki
Protein: XP_004349825.2 - hypothetical protein CAOG_01305 - Capsaspora owczarzaki ATCC 30864 - 7 TMS

9.B.360.1.7  TMEM187 protein with 182 aas and 4 TMSs.
Example: TMEM187 protein of Cynoglossus semilaevis
Protein: XP_016890459.1 - transmembrane protein 187-like - Cynoglossus semilaevis - 3 TMS

9.B.360.1.8  Transmembrane protein 187-like of 164 aas and 4 TM
Example: TMEM187 of Acropora digitifera
Protein: XP_015767335.1 - PREDICTED: transmembrane protein 187-like - Acropora digitifera - 4 TMS